3-(4-(4-(3-methyl-1-phenyl-1H-pyrazol-5-yl)piperazin-1-yl)pyrrolidin-2-ylcarbonyl)thiazolidine
organism not stated, Comparative Toxicogenomics Database, MeSH C579035

3-(4-(4-(3-methyl-1-phenyl-1H-pyrazol-5-yl)piperazin-1-yl)pyrrolidin-2-ylcarbonyl)thiazolidine results in decreased activity of protein:
- DPP4 (PMID 32639145)
